Organism: Homo sapiens

Causal relations, from stimulus to outcome:
1. IGF1 (Insulin-like growth factor 1) up-regulates IGF1R by binding.
  Evidence (PMID 19029956; Homo sapiens): At the cellular level, the ligands IGF1, IGF2 and insulin bind to various members of the insulin receptor (IR) - IGF1 receptor (IGF1R) family.
2. IGF1 up-regulates the activity of IGF1R by binding.
  Evidence (PMID 21798082; Homo sapiens): Binding of IGF1 to its receptor leads to activation of its intrinsic tyrosine kinase and autophosphorylation, thus generating docking sites for insulin receptor substrate (IRS), which is also phosphorylated by the IGF1 receptor.
3. CDH15 (Cadherin-15) up-regulates the activity of CDON by binding.
  Evidence (PMID 12634428; Homo sapiens): Cdo binds promyogenic cadherins form complexes with n- and m-cadherin.
4. RIPK1 (Receptor-interacting serine/threonine-protein kinase 1) up-regulates the activity of RIPK1 by phosphorylation at Ser161 (IADLGLAsFKMWSKL), Ser20 (KSSDFLEsAELDSGG), Ser14 (LNVIKMKsSDFLESA), Ser15 (NVIKMKSsDFLESAE), Ser166 (LASFKMWsKLNNEEH).
  Evidence (PMID 18408713; in vitro): These data suggest that Ser14/15, Ser20, Ser161 and Ser166 represent autophosphorylation sites in vitro, detected in the RIP1 kinase assay (Fig. 1)
5. RIPK1 up-regulates the activity of MAP3K7 by binding.
  Evidence (PMID 21133840; Homo sapiens): RIP-1 recruitment of MEKK-3 and transforming growth factor-beta (TGFbeta)-activated kinase (TAK1) subsequently activates the IKK (inhibitor of κB kinase) complex
6. RIPK1 up-regulates the activity of TAB2 by binding.
  Evidence (PMID 15327770; Homo sapiens, HEK-293 cell): TNF_ induced the polyubiquitination of RIP and the association of polyubiquitinated RIP with TAB2.
  Evidence (PMID 16603398; Homo sapiens, HEK-293 cell, JURKAT cell): Taken together, these results indicate that polyubiquitination of RIP1 mediates the independent re- cruitment of TAB2 and NEMO, which in turn recruits TAK1 and IKK, respectively, to TNF-R1.
7. MAP3K7 (Mitogen-activated protein kinase kinase kinase 7) up-regulates the activity of MAP3K7 by phosphorylation at Ser192 (HMTNNKGsAAWMAPE), Thr178 (LKICDFGtACDIQTH), Thr184 (GTACDIQtHMTNNKG), Thr187 (CDIQTHMtNNKGSAA).
  Evidence (PMID 10702308; Homo sapiens): A mutant of TAK1 that lacks kinase activity is not phosphorylated either following IL-1 treatment or when coexpressed with TAB1, indicating that TAK1 phosphorylation is due to autophosphorylation. Furthermore, mutation to alanine of a conserved serine residue (Ser-192) in the activation loop between kinase domains VII and VIII abolishes both phosphorylation and activation of TAK1. These results suggest that IL-1 and ectopic expression of TAB1 both activate TAK1 via autophosphorylation of Ser-192.
  Evidence (PMID 20538596; in vitro): Analyses of phosphorylation site mutants of the activation segment indicate that autophosphorylation of Ser-192 precedes TAB1 phosphorylation and is followed by sequential phosphorylation of Thr-178, Thr-187, and finally Thr-184. Finally, we present a model for the chronological order of events governing TAB1-induced TAK1 autoactivation.
8. MAP3K7 up-regulates the activity of MAP2K4 by phosphorylation.
  Evidence (PMID 9278437; Homo sapiens): Mitogen-activated protein kinase kinase 4 (mkk4)/stress-activated protein kinase/extracellular signal-regulated kinase (sek1), a dual-specificity kinase that phosphorylates and activates jnk, synergized with tak1 in activating jnk.Taken together, these results identify TAK1 as a regulator in the HPK1 --> TAK1 --> MKK4/SEK1 --> JNK kinase cascade and indicate the involvement of JNK in the TGF-beta signaling pathway.
9. MAP3K7 up-regulates the activity of MAP2K3 by phosphorylation.
  Evidence (PMID 21902831; Homo sapiens, myoblast): TAK1 can phosphorylate and activate MAP kinase kinase 3/6 (MKK3/6), and numerous studies have demonstrated a requirement for MKK3/6 activity in the initiation of myoblast differentiation, again in a p38-dependent manner.
  Evidence (PMID 17299140; Mus musculus): Taken together, our data indicate that TAK1 and TAB1 play a pivotal role as upstream signal transducers activating the MKK3-p38 MAPK signaling cascade that leads to the induction of type I collagen expression by TGF-beta(1). In addition, our findings also suggest that TAK1 has a novel function in regulation of the steady-state protein levels of MKK3 and p38 MAPK.
10. MAP3K7 up-regulates the activity of MAP2K6 by phosphorylation.
  Evidence (PMID 11460167; Homo sapiens): The activity of tak1 to phosphorylate mkk6, which activates the jnk-p38 kinase pathway, is directly regulated by k63-linked polyubiquitination
  Evidence (PMID 21902831; Homo sapiens): Tak1 can phosphorylate and activate map kinase kinase 3/6 (mkk3/6), and numerous studies have demonstrated a requirement for mkk3/6 activity in the initiation of myoblast differentiation, again in a p38-dependent manner.
11. IGF1R (Insulin-like growth factor 1 receptor) up-regulates IGF1R by phosphorylation at Tyr973 (RLGNGVLyASVNPEY), Tyr1165 (RDIYETDyYRKGGKG).
  Evidence (PMID 7493944; in vitro): The insulin-like growth factor type I (IGF-I) receptor can become tyrosine phosphorylated and enzymatically activated either in response to ligand or because of the activity of the Src tyrosine kinase. We mapped the sites of IGF-I receptor autophosphorylation to peptides representing three different receptor domains: tyrosines 943 and 950 in the juxtamembrane region; tyrosines 1131, 1135, and 1136 within the kinase domain; and tyrosine 1316 in the carboxyl-terminal domain.
  Evidence (PMID 7493944; Homo sapiens): Insulin and insulin-like growth factor (IGF-I) receptors are heterotetrameric proteins consisting of two alpha-and two beta-subunits and members of the transmembrane tyrosine kinase receptors. Specific ligand binding to the receptor triggers a cascade of intracellular events, which begins with autophosphorylation of several tyrosine residues of the beta-subunit of the receptor.
12. IGF1R up-regulates the activity of IGF1R by phosphorylation at Tyr1161 (FGMTRDIyETDYYRK), Tyr1166 (DIYETDYyRKGGKGL), Tyr980 (YASVNPEyFSAADVY), Tyr1346 (SFDERQPyAHMNGGR).
  Evidence (PMID 8940173; in vitro): The insulin-like growth factor type I (IGF-I) receptor can become tyrosine phosphorylated and enzymatically activated either in response to ligand or because of the activity of the Src tyrosine kinaseWe mapped the sites of IGF-I receptor autophosphorylation to peptides representing three different receptor domains: tyrosines 943 and 950 in the juxtamembrane region; tyrosines 1131, 1135, and 1136 within the kinase domain; and tyrosine 1316 in the carboxyl-terminal domain.
  Evidence (PMID 7493944; Homo sapiens): Insulin and insulin-like growth factor (igf-i) receptors are heterotetrameric proteins consisting of two alpha-and two beta-subunits and members of the transmembrane tyrosine kinase receptors. Specific ligand binding to the receptor triggers a cascade of intracellular events, which begins with autophosphorylation of several tyrosine residues of the beta-subunit of the receptor.
  Evidence (PMID 7493944; in vitro): The insulin-like growth factor type I (IGF-I) receptor can become tyrosine phosphorylated and enzymatically activated either in response to ligand or because of the activity of the Src tyrosine kinase. We mapped the sites of IGF-I receptor autophosphorylation to peptides representing three different receptor domains: tyrosines 943 and 950 in the juxtamembrane region; tyrosines 1131, 1135, and 1136 within the kinase domain; and tyrosine 1316 in the carboxyl-terminal domain.
13. IGF1R up-regulates the activity of AKT1 (indirect).
  Evidence (PMID 11715022; Mus musculus): We show that IGF-1 unexpectedly acts via Akt to antagonize calcineurin signalling during myotube hypertrophy.
14. CDON (Cell adhesion molecule-related/down-regulated by oncogenes) acts, with unknown effect, on MAP3K7 by binding; acting in CDON/SPAG9.
  Evidence (PMID 22337877; Mus musculus): Cdo and jlp interacted with ask1 or tak1 in 293t cells and c2c12 myoblasts
15. CDON up-regulates the activity of BNIP2 by binding.
  Evidence (PMID 18678706; Homo sapiens): Bnip-2 and jlp are brought together through mutual interaction with cdo. the cdo-bnip-2 interaction stimulates cdc42 activity, which in turn promotes p38alpha/beta activity and cell differentiation.
16. CDON up-regulates the activity of SPAG9 by binding.
  Evidence (PMID 17074887; Homo sapiens, myoblast): In this study, we report that the cdo intracellular region interacts with jlp, a scaffold protein for the p38alpha/beta mapk pathway.
  Evidence (PMID 18678706; Homo sapiens, myoblast; p38 together with Bnip-2 and CDC42 to activate p38alfa/beta activity): During myoblast differentiation, the promyogenic cell surface receptor cdo binds to the p38alpha/beta pathway scaffold protein jlp and, via jlp, p38alpha/beta itself.
17. CDON up-regulates the activity of MAPK14 by binding.
  Evidence (PMID 18678706; Homo sapiens, myoblast): During myoblast differentiation, the promyogenic cell surface receptor cdo binds to the p38alpha/beta pathway scaffold protein jlp and, via jlp, p38alpha/beta itself
18. CDON acts, with unknown effect, on MAP3K5 by binding; acting in CDON/SPAG9.
  Evidence (PMID 22337877; Mus musculus, C2C12 cell, myoblast, HEK-293T cell): Cdo and jlp interacted with ask1 or tak1 in 293t cells and c2c12 myoblasts
19. CDON up-regulates the activity of ABL1 by binding.
  Evidence (PMID 19470755; Homo sapiens, myoblast): Abl binds a proline-rich motif in cdo via its sh3 domain, and these regions of abl and cdo are required for their promyogenic effects. Cdo is important for full abl kinase activity
20. TAB2 (TGF-beta-activated kinase 1 and MAP3K7-binding protein 2) up-regulates the activity of MAP3K7 by binding.
  Evidence (PMID 14670075; Homo sapiens): Our results indicate that two distinct TAK1 complexes are present in cells. One comprises TAK1 complexed with TAB1 and TAB2, and the other TAK1 complexed with TAB1 and TAB3. Both complexes are activated in response to tumour necrosis factor-alpha or interleukin-1 in human epithelial KB cells or bacterial lipopolysaccharide in RAW264.7 macrophages
  Evidence (PMID 14633987; Homo sapiens): These results suggest that TAB2 and TAB3 function redundantly as mediators of TAK1 activation in IL-1 and TNF signal transduction.
  Evidence (PMID 8638164; Homo sapiens): The yeast two-hybrid system has now revealed two human proteins, termed tab1 and tab2 (for tak1 binding protein), that interact with tak1. Overproduction of tab1 enhanced activity of the plasminogen activator inhibitor 1 gene promoter, which is regulated by tgf-beta, and increased the kinase activity of tak1. . These results define tab2 as an adaptor linking tak1 and traf6 and as a mediator of tak1 activation in the il-1 signaling pathway . taken together, these results indicate that polyubiquitination of rip1 mediates the independent recruitment of tab2 and nemo, which in turn recruits tak1 and ikk, respectively, to tnf-r1.
21. SPAG9 (C-Jun-amino-terminal kinase-interacting protein 4) acts, with unknown effect, on MAP3K7 by binding; acting in CDON/SPAG9.
  Evidence (PMID 22337877; Mus musculus, C2C12 cell, myoblast, HEK-293T cell): Cdo and jlp interacted with ask1 or tak1 in 293t cells and c2c12 myoblasts
22. SPAG9 acts, with unknown effect, on ABL1 by binding; acting in CDON/SPAG9.
  Evidence (PMID 19470755; Homo sapiens, myoblast): We report that abl associates with both cdo and jlp during myoblast differentiation
23. SPAG9 acts, with unknown effect, on MAP3K5 by binding; acting in CDON/SPAG9.
  Evidence (PMID 22337877; Mus musculus, C2C12 cell, myoblast, HEK-293T cell): Cdo and jlp interacted with ask1 or tak1 in 293t cells and c2c12 myoblasts
24. SPAG9 up-regulates the activity of MAPK14 by binding.
  Evidence (PMID 17074887; Homo sapiens, myoblast; Activation of p38alpha/beta MAPK in myogenesis via binding of the scaffold protein JLP): Cdo, jlp, and p38alpha/beta form complexes in differentiating myoblasts, and cdo and jlp cooperate to enhance levels of active p38alpha/beta in transfectants.
25. ABL1 (Tyrosine-protein kinase ABL1) up-regulates the activity of ABL1 by phosphorylation at Tyr393 (RLMTGDTyTAHAGAK), Tyr393 (FGLSRLMtGDTYTAH).
  Evidence (PMID 8441409; Homo sapiens, leukemia cell): Sh1 domain autophosphorylation of p210 bcr/abl is required for transformation but not growth factor independence.
  Evidence (PMID 11781820; Homo sapiens): Phosphorylation of tyr412 can occur autocatalytically by a trans-mechanism and cause activation of otherwise inactive c-abl, suggesting a positive feedback loop on c-abl activity.
  Evidence (PMID 10964922; Homo sapiens): We demonstrate here that autophosphorylation of ABL1 is intermolecular and stimulates Abl catalytic activity.
26. ABL1 down-regulates the activity of MYOD1 by phosphorylation at Tyr30 (FATTDDFyDDPCFDSP).
  Evidence (PMID 12415271; Homo sapiens, HEK-293 cell): We have found that c-Abl can phosphorylate MyoD at a conserved N-terminal tyrosine (Tyr30) that is located within the transactivation domain. Mutation of Tyr30 to Phe does not interfere with the function of MyoD, but theTyr30Phe mutant becomes resistant to the inhibitory effect of DNA damage.
27. ABL1 up-regulates the activity of PAX7 by phosphorylation.
  Evidence (PMID 33777928; Homo sapiens): Furthermore, we show that c-Abl interacts with and phosphorylates Pax7 protein. Indeed, reporter gene assays indicate that c-Abl inhibition decreases Pax7 dependent activation of the 6xPRS9-luc reporter.
28. AKT1 (RAC-alpha serine/threonine-protein kinase) up-regulates the activity of AKT1 by phosphorylation at Ser246 (LSRERVFsEDRARFY), Thr72 (TERPRPNtFIIRCLQ).
  Evidence (PMID 16549426; in vitro): Autophosphorylation of Akt on Thr-72 and Ser-246 appeared to require prior phosphorylation of Akt on Thr-308 and Ser-473. Compared with wild-type Akt, Akt/T72A/S246A mutant exhibited markedly reduced basal Akt kinase activity and response to cellular stimulation by insulin-like growth factor-1, and also conferred less cellular resistance to doxorubicin-induced apoptosis.
29. AKT1 down-regulates MAP2K4 by phosphorylation at Ser80 (IERLRTHsIESSGKL).
  Evidence (PMID 11707464; Homo sapiens, HEK-293 cell): Akt phosphorylated sek1 on serine 78.
30. AKT1 down-regulates the activity of MAP3K5 by phosphorylation at Ser83 (ATRGRGSsVGGGSRR).
  Evidence (PMID 11154276; Homo sapiens, HEK-293 cell): Akt phosphorylates and negatively regulates apoptosis signal-regulating kinase 1 akt decreased ask1 kinase activity stimulated by both oxidative stress and overexpression in 293 cells by phosphorylating a consensus akt site at serine 83 of ask1.
31. AKT1 up-regulates P300/PCAF (complex) by phosphorylation.
  Evidence (PMID 17964260; Homo sapiens, muscle): Akt1 and 2 promote the association of myod with p300 and pcaf acetyltransferases, via direct phosphorylation of p300.
32. AKT1 up-regulates MEF2D (indirect).
  Evidence (PMID 10896679; Homo sapiens, myoblast, muscle, skeletal muscle): Two candidates that may function as mediators of pi3-k in the phosphorylation of mef2 proteins are pkb and big map kinase 1.
33. AKT1 up-regulates the activity of MEF2C (indirect).
  Evidence (PMID 10896679; Homo sapiens, myoblast, muscle, skeletal muscle): Two candidates that may function as mediators of pi3-k in the phosphorylation of mef2 proteins are pkb and big map kinase 1.
34. AKT1 down-regulates the activity of KHSRP by phosphorylation at Ser193 (GLPERSVsLTGAPES).
  Evidence (PMID 17177604; Homo sapiens): Beta-catenin transcript can be stabilized by either wnt or pi3k-akt signaling activation. Akt phosphorylates ksrp at a unique serine residue akt phosphorylates the mrna decay-promoting factor ksrp at a unique serine residue, induces its association with the multifunctional protein 14-3-3, and prevents ksrp interaction with the exoribonucleolytic complex exosome.
35. AKT1 down-regulates the activity of EZH2 by phosphorylation at Ser21 (CWRKRVKsEYMRLRQ).
  Evidence (PMID 16224021; Homo sapiens): Enhancer of zeste homolog 2 (ezh2) is a methyltransferase that plays an important role in many biological processes through its ability to trimethylate lysine 27 in histone h3. Here, we show that akt phosphorylates ezh2 at serine 21 and suppresses its methyltransferase activity by impeding ezh2 binding to histone h3
36. MAP2K4 (Dual specificity mitogen-activated protein kinase kinase 4) up-regulates the activity of MAP2K4 by phosphorylation at Thr261 (LVDSIAKtRDAGCRP), Ser257 (ISGQLVDsIAKTRDA).
  Evidence (PMID 9162092; in vitro): Ser221 and, to a lesser extent, Thr225 in MKK4 as necessary sites for basal and MEKK-induced autophosphorylation and activation of MKK4.
37. MAP2K4 up-regulates the activity of MAPK14 by phosphorylation at Thr180 (RHTDDEMtGYVATRW).
  Evidence (PMID 7839144; Homo sapiens): Two human MAP kinase kinases (MKK3 and MKK4) were cloned that phosphorylate and activate p38 MAP kinase.
  Evidence (PMID 7535770; Homo sapiens): Recently, two MAP kinase kinases (MKK3 and MKK4) that activate p38 MAP kinase have been identified. The mechanism of p38 activation is mediated by dual phosphorylation on Thr-180 and Tyr-182
38. MAP2K3 (Dual specificity mitogen-activated protein kinase kinase 3) up-regulates the activity of MAPK14 by phosphorylation at Tyr182 (TDDEMTGyVATRWYR), Thr180 (RHTDDEMtGYVATRW).
  Evidence (PMID 8622669; Homo sapiens): Mkk3 is a protein kinase that phosphorylates and activates p38 map kinase but does not phosphorylate the related jnk or erk map kinases.
  Evidence (PMID 7839144; Chlorocebus aethiops): Two human MAP kinase kinases (MKK3 and MKK4) were cloned that phosphorylate and activate p38 MAP kinase.
  Evidence (PMID 8622669; Homo sapiens): Mkk3 is a protein kinase that phosphorylates and activates p38 map kinase but does not phosphorylate the related jnk or erk map kinases. MKK3 is therefore a specific activator of p38 MAP kinase that is independent of the JNK and ERK signaling pathways.
  Evidence (PMID 7535770; Homo sapiens, neutrophil, macrophage, monocyte): Recently, two map kinase kinases (mkk3 and mkk4) that activate p38 map kinase have been identified. the mechanism of p38 activation is mediated by dual phosphorylation on thr-180 and tyr-182.
39. MAP2K6 (Dual specificity mitogen-activated protein kinase kinase 6) up-regulates the activity of MAPK14 by phosphorylation at Tyr182 (TDDEMTGyVATRWYR), Thr180 (RHTDDEMtGYVATRW).
  Evidence (PMID 8974401; Homo sapiens, COS-7 cell): A MAP kinase kinase kinase (MAPKKK), termed ASK1, was identified that activated two different subgroups of MAP kinase kinases (MAPKK), SEK1 (or MKK4) and MKK3/MAPKK6 (or MKK6), which in turn activated stress-activated protein kinase (SAPK, also known as JNK; c-Jun amino-terminal kinase) and p38 subgroups of MAP kinases, respectively.
  Evidence (PMID 8622669; Chlorocebus aethiops): These data indicate that mkk6 phosphorylates p38 map kinase on thr-180 and tyr-182, the sites of phosphorylation that activate p38 map kinase
  Evidence (PMID 10480932; Homo sapiens): We have found that p38 mitogen-activated protein kinase, and its direct activator MKK6 are rapidly activated in response to TGF-beta.
  Evidence (PMID 20551513; Homo sapiens): Expression of a constitutively active mutant of MKK6 (MKK6-glu) (39), but not a kinase-inactive mutant of MKK6 (MKK6-K82A) (39), strongly promoted human MSC differentiation to osteoblasts as shown by increased ALP activity and extracellular matrix mineralization (Figure 4E). Furthermore, MKK6-glu–expressing osteoblasts were treated with inhibitors of p38, JNK, and MEK (Figure 4F). Only treatment with the p38 inhibitor SB203580 blocked the effects of MKK6-glu.
40. MAP2K6 up-regulates the activity of MAP2K6 by phosphorylation.
  Evidence (PMID 10347227; Homo sapiens, HEK-293 cell): However, the autocatalytic activities of both mkk6 and mkk7 were enhanced by their coexpression with either mekk3 or mekk2.
41. BNIP2 (BCL2/adenovirus E1B 19 kDa protein-interacting protein 2) up-regulates the activity of CDC42 by binding.
  Evidence (PMID 18678706; Homo sapiens, myoblast): Cdo-bnip-2-cdc42 complex stimulates cdc42 activation which in turn promotes p38 alpha/beta activity and cell differentiation.
42. MAPK14 (Mitogen-activated protein kinase 14) acts, with unknown effect, on MEF2A by phosphorylation at Ser453 (PRQEMGRsPVDSLSS), Ser408 (SIKSEPIsPPRDRMT).
  Evidence (PMID 12586839; Homo sapiens, neuron, muscle): Thr-312 and thr-319 are known phosphorylation sites important for the increased transcriptional activation of mef2a by p38 mapk. Ser-453 and ser-479 are phosphorylated in vitro but were not important functionally
  Evidence (PMID 12586839; Homo sapiens, neuron, muscle): A p38 mapk-induced phosphopeptide with no mapk consensus the phosphorylation site is identified as ser-408
43. MAPK14 up-regulates the activity of MEF2D by phosphorylation.
  Evidence (PMID 21902831; Homo sapiens): Through phosphorylation of mef2d, p38 recruits an ash2l-containing complex to myogenic loci during differentiation, which results in the marking of these genes for expression.
  Evidence (PMID 18026121; Homo sapiens, muscle): Targeting of ash2l to specific genes is mediated by the transcriptional regulator mef2d. Furthermore, this interaction is modulated during differentiation through activation of the p38 mapk signaling pathway via phosphorylation of mef2d.
44. MAPK14 up-regulates the activity of MEF2C by phosphorylation at Thr293 (QSAQSLAtPVVSVAT), Thr300 (TPVVSVAtPTLPGQG), Ser387 (LSLPSTQsLNIKSEP).
  Evidence (PMID 9858528; Homo sapiens; The effect has been demonstrated using Q06413-3): Our studies showed that p38 specifically phosphorylates serine 387 and threonines 293 and 300 within the mef2c transactivation domain
  Evidence (PMID 9069290; Homo sapiens; The effect has been demonstrated using Q06413-3): We found that in monocytic cells, lps increases the transactivation activity of mef2c through p38-catalysed phosphorylation.
  Evidence (PMID 21902831; Homo sapiens): As a permissive environment is created at these loci, p38 further stimulates gene expression through the phosphorylation of additional myogenic transcription factors, including mef2c and e47.
45. MAPK14 up-regulates the activity of SMARCD3 by phosphorylation.
  Evidence (PMID 21902831; Homo sapiens): P38 phosphorylates the baf60 subunit of the swi-snf chromatin remodelling complex, and p38 recruits this complex to differentiation-specific loci.
46. MAPK14 up-regulates the activity of MEF2A by phosphorylation at Thr312 (QATQPLAtPVVSVTT).
  Evidence (PMID 9858528; Homo sapiens): We show that mef2a, but not mef2b or mef2d, is a substrate for p38. Threonines 312 and 319 are the key regulatory phosphorylation sites by p38 in mef2a. Phosphorylation at these sites enhances transcriptional activity of mef2a
47. MAPK14 destabilizes EZH2 by phosphorylation at Thr367 (NNSSRPStPTINVLE).
  Evidence (PMID 28067271; Mus musculus, C2C12 cell): Here, we show that p38α kinase promotes EZH2 degradation in differentiating muscle cells through phosphorylation of threonine 372
48. MAPK14 up-regulates MEF2A by phosphorylation at Thr319 (TPVVSVTtPSLPPQG).
  Evidence (PMID 9858528; Homo sapiens): We show that mef2a, but not mef2b or mef2d, is a substrate for p38. Threonines 312 and 319 are the key regulatory phosphorylation sites by p38 in mef2a. Phosphorylation at these sites enhances transcriptional activity of mef2a
49. MAPK14 down-regulates the activity of AKT2 (indirect).
  Evidence (PMID 20626350; Homo sapiens): On the other hand, p38 alfa may negatively modulate akt activity, indipendently of pi3k by regulating the interaction between caveolin 1 and pp2a through a mechanism dependent on cell attachment.
50. MAPK14 up-regulates the activity of AKT2 by phosphorylation at Ser474 (RTHFPQFsYSASIRE) (indirect).
  Evidence (PMID 12181443; Homo sapiens): We show [] that the kinase activity and s473 phosphorylation of akt induced by lpa and s1p requires both mitogen-activated protein (map) kinase kinase (mek) and p38 map kinase. [] among different stimuli tested, platelet-derived growth factor stimulates s473 phosphorylation of akt in a mek- and p38-dependent manner. However, epidermal growth factor, thrombin, and endothelin-1?stimulated Akt s473 phosphorylation require p38 but not mek.
51. MAPK14 up-regulates the activity of TCF3 by phosphorylation at Ser139 (LNSPGPLsPSGMKGT).
  Evidence (PMID 15719023; Homo sapiens, muscle): Here we show that p38 mapk, whose activity is essential for myogenesis, regulates myod/e47 heterodimerization. Phosphorylation of e47 at ser140 by p38 induces myod/e47 association and activation of muscle-specific transcription
52. MAPK14 down-regulates the activity of KHSRP by phosphorylation at Thr692 (QAAYYGQtPGPGGPQ).
  Evidence (PMID 16364914; Mus musculus, C2C12 cell): KSRP, an important factor for AU-rich element (ARE)-directed mRNA decay, undergoes p38-dependent phosphorylation during muscle differentiation. KSRP phosphorylated by p38 displays compromised binding to ARE-containing transcripts and fails to promote their rapid decay, although it retains the ability to interact with the mRNA degradation machinery
53. MAPK14 up-regulates the activity of EZH2 by phosphorylation; target in SUZ12/EZH2.
  Evidence (PMID 21902831; Homo sapiens): P38 can phosphorylate the histone-lysine n-methyltransferase ezh2, the catalytic subunit of the polycomb repressive complex 2 (prc2), with phosphorylation of ezh2 necessary for prc2s association with the transcriptional repressor yy1 and subsequent chromatin remodelling.
54. MAPK14 up-regulates the activity of ADAM17 by phosphorylation at Thr735 (KPFPAPQtPGRLQPA).
  Evidence (PMID 20188673; Cricetulus griseus, CHO cell): We show that p38 MAP kinase, which is activated in response to inflammatory or stress signals, directly activates TACE, a membrane-associated metalloprotease that is also known as ADAM17 and effects shedding in response to growth factors and Erk MAP kinase activation. p38alpha MAP kinase interacts with the cytoplasmic domain of TACE and phosphorylates it on Thr(735), which is required for TACE-mediated ectodomain shedding
55. MAPK14 up-regulates the activity of MYOD1 (indirect).
  Evidence (PMID 15466486; Homo sapiens, muscle, skeletal muscle): Here, we show that p38 activity facilitates myod and mef2 binding at a subset of late-activated promoters, and the binding of mef2d recruits pol ii.
56. MAP3K5 (Mitogen-activated protein kinase kinase kinase 5) up-regulates the activity of MAP2K3 by phosphorylation at Ser218 (ISGYLVDsVAKTMDA).
  Evidence (PMID 19920149; Homo sapiens): Ask1 is a member of a mapkkk family and functions as an upstream kinase engaged in c-jun nh2-terminal kinase (jnk)/p38 signaling via the phosphorylation and activation of mapkks, such as mkk3, -4, -6, and -7
  Evidence (PMID 8974401; Chlorocebus aethiops, COS cell): ASK1 activated SEK1 and MKK3 up to 7.0- and 11.8-fold, respectively
57. MAP3K5 up-regulates the activity of MAP2K4 by phosphorylation at Thr261 (LVDSIAKtRDAGCRP).
  Evidence (PMID 8974401; Homo sapiens): A map kinase kinase kinase (mapkkk), termed ask1, was identified that activated two different subs of map kinase kinases (mapkk), sek1 (or mkk4) and mkk3/mapkk6 (or mkk6), which in turn activated stress-activated protein kinase (sapk, also known as jnk;c-jun amino-terminal kinase)
  Evidence (PMID 8974401; Homo sapiens, COS-7 cell): A MAP kinase kinase kinase (MAPKKK), termed ASK1, was identified that activated two different subgroups of MAP kinase kinases (MAPKK), SEK1 (or MKK4) and MKK3/MAPKK6 (or MKK6), which in turn activated stress-activated protein kinase (SAPK, also known as JNK; c-Jun amino-terminal kinase) and p38 subgroups of MAP kinases, respectively.
58. MAP3K5 up-regulates the activity of MAP3K5 by phosphorylation at Thr813 (GDNVLINtYSGVLKI), Thr842 (CTETFTGtLQYMAPE), Thr838 (GINPCTEtFTGTLQY).
  Evidence (PMID 17937911; Homo sapiens): Reporter gene assays showed that all three identified in vitro autophosphorylation sites (thr813, thr838, thr842) regulate ask1 signalingmutation of thr838 drastically reduced reporter gene activity when compared to unstimulated control levels. Interestingly, mutation of the other two sites also provided a significant reduction in ask1 function (figure 6a), suggesting that autophosphorylation at the residues thr842 and thr813 regulates ask1 signaling.
59. MAP3K5 up-regulates the activity of MAP2K6 by phosphorylation.
  Evidence (PMID 8974401; Homo sapiens, COS-7 cell): A MAP kinase kinase kinase (MAPKKK), termed ASK1, was identified that activated two different subgroups of MAP kinase kinases (MAPKK), SEK1 (or MKK4) and MKK3/MAPKK6 (or MKK6), which in turn activated stress-activated protein kinase (SAPK, also known as JNK; c-Jun amino-terminal kinase) and p38 subgroups of MAP kinases, respectively.
60. MYOD1 (Myoblast determination protein 1) up-regulates SMARCD3 by binding.
  Evidence (PMID 15870273; Homo sapiens): This suggests a novel mechanism by which myod interacts with the promoter indirectly via pbx-1 and recruits chromatin-remodeling enzymes, which then facilitate the binding of myod and other regulators. Demonstration of physical interactions between brg1 and myod and brg1 and pbx support this conclusion
61. MYOD1 increases the expression of MYOG by transcriptional regulation.
  Evidence (PMID 12694204; skeletal muscle): We conclude that MyoD is the major MRF that binds to the E-box from the myogenin promoter during differentiation.
  Evidence (PMID 18676376; Homo sapiens): provide a novel transcriptional paradigm for the first steps of myogenesis, where a calcineurin/NFATc3 pathway regulates myogenin induction in cooperation with MyoD during myogenesis.
  Evidence (PMID 15870273; Homo sapiens, muscle): We observed that the homeodomain factor pbx1, which cooperates with myod to stimulate myogenin expression, is constitutively bound to the myogenin promoter in a swi/snf-independent manner, suggesting a two-step mechanism in which myod initially interacts indirectly with the myogenin promoter and attracts chromatin-remodeling enzymes, which then facilitate direct binding by myod and other regulatory proteins.
  Evidence (PMID 15870273; skeletal muscle): We suggest that the interaction between MyoD and Pbx is necessary to initially target MyoD to the myogenin promoter
62. MYOD1 up-regulates Skeletal_muscle_differentiation (phenotype) (indirect).
  Evidence (PMID 8288123; Homo sapiens): The myogenic regulators myod, myogenin, myf5, and mrf4 share -80% amino acid identity within a basic helix-loop-helix (bHLH) motif that mediates dimerization and dna binding. [...] myogenic bHLH proteins form heterodimers with ubiquitous bHLH proteins, known as e proteins, and activate the transcription of muscle-specific genes by binding to the e-box consensus sequence (canntg) in muscle gene promoters and enhancers.
63. TCF3 (Transcription factor E2-alpha) up-regulates the activity of MYOD1 by binding.
  Evidence (PMID 1649701; Homo sapiens, muscle; E12/E47-like proteins interact in vivo with the myogenic HLH proteins MyoD and myogenin): In addition we demonstrate that myod, in conjunction with e12/e47-like proteins, is functioning as a regulatory nodal point for activation of several other downstream muscle regulators.
64. PAX7 (Paired box protein Pax-7) increases the expression of MYOD1 by transcriptional regulation (indirect).
  Evidence (PMID 18854138; Homo sapiens): Our cell-based assays and in vitro studies reveal a tight codependent partnership between foxo3 and pax3/7 to coordinately recruit rna polymerase ii and form a preinitiation complex (pic) to activate myod transcription in myoblasts.
65. PAX7 destabilizes MYOD1 (indirect).
  Evidence (PMID 17548510; Mus musculus): Previously, we showed that Pax7 overexpression in adult primary myoblasts down-regulates MyoD and prevents myogenin induction, inhibiting myogenesis. We show that Pax7 prevents muscle differentiation independently of its transcriptional activity, affecting MyoD function. [...] Pax7 expression affects MyoD protein stability
66. PAX7 down-regulates Skeletal_muscle_differentiation (phenotype) (indirect).
  Evidence (PMID 22493066; Homo sapiens, skeletal muscle, satellite cell): Constitutive Notch Activation Upregulates Pax7 and Promotes the Self-Renewal of Skeletal Muscle Satellite Cells
67. AKT2 (RAC-beta serine/threonine-protein kinase) down-regulates the activity of MAP3K5 by phosphorylation at Ser83 (ATRGRGSsVGGGSRR).
  Evidence (PMID 12697749; Homo sapiens, breast cancer cell): Akt2 interacts with and phosphorylates ask1 at ser-83 resulting in inhibition of its kinase activity
68. AKT2 down-regulates the activity of MAPK14 (indirect).
  Evidence (PMID 12697749; Homo sapiens, breast cancer cell): Our data indicate that akt2 inhibits cisplatin-induced jnk/p38 and bax activation through phosphorylation of ask1
69. AKT2 down-regulates KHSRP by phosphorylation at Ser193 (GLPERSVsLTGAPES).
  Evidence (PMID 17177604; Rattus norvegicus): AKT phosphorylates the mRNA decay-promoting factor KSRP at a unique serine residue, induces its association with the multifunctional protein 14-3-3, and prevents KSRP interaction with the exoribonucleolytic complex exosome. This impairs KSRP's ability to promote rapid mRNA decay.
70. AKT2 up-regulates P300/PCAF (complex) by phosphorylation.
  Evidence (PMID 17964260; Homo sapiens, muscle): Akt1 and 2 promote the association of myod with p300 and pcaf acetyltransferases, via direct phosphorylation of p300.
71. CDC42 (Cell division control protein 42 homolog) up-regulates the activity of MAPK14 (indirect).
  Evidence (PMID 21902831; Homo sapiens): Precisely how this complex results in p38 activation is not known, but complex recruitment of the gtpase cdc42 is required for p38 phosphorylation.
72. ADAM17 (Disintegrin and metalloproteinase domain-containing protein 17) up-regulates the quantity of TNF by cleavage.
  Evidence (PMID 9034190; Homo sapiens, T-lymphocyte): We have now purified and cloned a metalloproteinase that specifically cleaves precursor TNF-alpha. [...]This enzyme (called the tnf-alpha-converting enzyme, or tace) is a new member of the family of mammalian adamalysins (or adams), for which no physiological catalytic function has previously been identified.
73. MEF2A (Myocyte-specific enhancer factor 2A) up-regulates the activity of MYOD1 by binding.
  Evidence (PMID 9418854; Homo sapiens, muscle, skeletal muscle): Myod-e protein heterodimers interact with mef2 proteins to synergistically activate myogenesis.
74. MEF2C (Myocyte-specific enhancer factor 2C) up-regulates the activity of MYOD1 by binding.
  Evidence (PMID 9418854; Homo sapiens): Myod-e protein heterodimers interact with mef2 proteins to synergistically activate myogenesis.
75. MEF2C up-regulates Skeletal_muscle_differentiation (phenotype) (indirect).
  Evidence (PMID 10082551; Homo sapiens, muscle, skeletal muscle): During embryogenesis, the MEF2 genes are expressed throughout developing skeletal and cardiac muscle lineages, as well as in the nervous system (19, 42, 65, 68).MEF2C is the first member of the family to be expressed in developing muscle cell lineages, with transcripts appearing in precardiac cells by about embryonic day 7.75 and in skeletal muscle precursor cells within the myotome of the developing somites by embryonic day 8.5. Soon thereafter, the other MEF2 genes are expressed in overlapping patterns (19). After birth, the expression of MEF2A, -B, and -Dbecomes ubiquitous, whereas the expression of MEF2C becomes restricted to skeletal muscle, brain, and spleen
76. EZH2 (Histone-lysine N-methyltransferase EZH2) down-regulates the activity of Skeletal_muscle_differentiation (phenotype) (indirect).
  Evidence (PMID 15520282; Mus musculus): We report that Ezh2 expression was developmentally regulated in the myotome compartment of mouse somites and that its down-regulation coincided with activation of muscle gene expression and differentiation of satellite-cell-derived myoblasts
77. SMARCD3 (SWI/SNF-related matrix-associated actin-dependent regulator of chromatin subfamily D member 3) up-regulates the activity of MYOD1 by binding.
  Evidence (PMID 22068056; in vitro): We show that the muscle determination factor MyoD and the SWI/SNF subunit BAF60c interact on the regulatory elements of MyoD-target genes in myoblasts, prior to activation of transcription. BAF60c facilitates MyoD binding to target genes and marks the chromatin for signal-dependent recruitment of the SWI/SNF core to muscle genes.
78. SMARCD3 increases the expression of MYOG by transcriptional regulation (indirect).
  Evidence (PMID 15870273; Homo sapiens): We observed that the homeodomain factor pbx1, which cooperates with myod to stimulate myogenin expression, is constitutively bound to the myogenin promoter in a swi/snf-independent manner, suggesting a two-step mechanism in which myod initially interacts indirectly with the myogenin promoter and attracts chromatin-remodeling enzymes, which then facilitate direct binding by MyoD and other regulatory proteins.
79. TNF (Tumor necrosis factor) up-regulates AKT1 (indirect).
  Evidence (PMID 11287630; Homo sapiens): Tumor necrosis factor (tnf) inhibited insulin-promoted tyrosine phosphorylation of irs-1 and activated the akt/protein kinase b serine-threonine kinase, a downstream target for phosphatidylinositol 3-kinase
80. TNF up-regulates the activity of MAPK14 (indirect).
  Evidence (PMID 16813528; Homo sapiens): These observations suggest that tnf-alpha activates p38 map kinase during the inflammatory response at the injured growth plate, and tnf-alpha-p38 signaling seems to be required for marrow mesenchymal cell proliferation and migration at the growth plate injury site and in cell culture.
81. TNF up-regulates AKT2 (indirect).
  Evidence (PMID 11287630; Homo sapiens): Tumor necrosis factor (tnf) inhibited insulin-promoted tyrosine phosphorylation of irs-1 and activated the akt/protein kinase b serine-threonine kinase, a downstream target for phosphatidylinositol 3-kinase
82. TNF up-regulates the activity of TNFRSF1A by binding.
  Evidence (PMID 17151142; Homo sapiens): TNF-α has two distinct plasma membrane receptors known as p55 and p75. These data indicate that myogenic activation of p38 requires TNF-alpha receptor-mediated signaling
  Evidence (PMID 14732063; Homo sapiens): Tumour necrosis factor (TNF) exerts two main effects: a beneficial one as an anti-infection, anti-tumour cytokine, and a detrimental one in the systemic inflammatory response syndrome (SIRS). Two receptors (TNF-R) mediate these effects. two distinct types of TNF-Rs have been identified and molecularly cloned: TNF-R55 (also referred to as TNFR1, p55 or CD120a) and TNF-R75 (also called TNFR2, p75 or CD120b)
  Evidence (PMID 21133840; Homo sapiens): TNF alpha and IFN gamma exhibit a cross-talk at the level of TNFR1 to induce activation of macrophages
  Evidence (PMID 23070005; Homo sapiens): For TNFR1, the cytokine TNFα binds to the receptor and triggers its trimerization, which leads to the assembly of the receptor complex and initiation of signaling.
  Evidence (PMID 10634209; Homo sapiens): TNF-induced apoptosis is mediated primarily through the activation of type I receptors
  Evidence (PMID 11502070; Homo sapiens): Binding of tnf to the extracellular domain of tnfrsf1a leads to homotrimerization.
83. MYOG (Myogenin) destabilizes PAX7 (indirect).
  Evidence (PMID 17548510; Mus musculus, C3H10T1/2 cell): Indeed, we observed a reduction in Pax7 protein levels upon ectopic myogenin expression in MM14 myoblasts, even under proliferation conditions
84. MYOG up-regulates MYOG by transcriptional regulation; target in SWI/SNF complex.
  Evidence (PMID 17194702; Homo sapiens): Upon the expression of myogenin, myogenin, mef2d, and brg1 localize to the myogenin promoter to maintain myogenin expression./ Swi/snf chromatin-remodeling activity is required for myogenin expression in differentiated skeletal muscle
85. MYOG up-regulates Skeletal_muscle_differentiation (phenotype) (indirect).
  Evidence (PMID 28163303; Homo sapiens, skeletal muscle): During early stages of myogenesis, CIITA binds directly to myogenin (MYOG) and inactivates it, preventing MYOG-mediated induction of myogenic genes that are required for muscle differentiation and function
  Evidence (PMID 8288123; Homo sapiens, muscle): The myogenic regulators myod, myogenin, myf5, and mrf4 share -80% amino acid identity within a basic helix-loop--helix (bhlh) motif that mediates dimerization and dna binding. / myogenic bhlh proteins form heterodimers with ubiquitous bhlh proteins, known as e proteins, and activate the transcription of muscle-specific genes by binding to the e-box consensus sequence (canntg) in muscle gene promoters and enancers.
86. MYOG up-regulates the activity of Skeletal_muscle_differentiation (phenotype) (indirect).
  Evidence (PMID 7532173; skeletal muscle): These results suggest that at least initially, the muscle-forming regions contained cells with myogenic potential, and that this potential is lost in the myogenin mutants as development proceeds.
87. TNFRSF1A (Tumor necrosis factor receptor superfamily member 1A) up-regulates MAPK14 (indirect).
  Evidence (PMID 17151142; Mus musculus, C2C12 cell): These results indicate that TNF-alpha regulates myogenesis and muscle regeneration as a key activator of p38.
  Evidence (PMID 11672426; Homo sapiens, HeLa cell): Conversely, only activation of the TNFR1 could stimulate mitogen-activated protein kinase (MAPK) or p38 MAPK activities in a time-dependent manner.
88. TNFRSF1A up-regulates the activity of MAPK14 (indirect).
  Evidence (PMID 20887952): These results indicate that TNF-a-activated p38 pathway negatively controls the expansion of PAX7-positive SCs
  Evidence (PMID 17151142): [...] TNF-alpha is critical for p38 activation during the early stages of myoblast differentiation

Genes: ABL1, ADAM17, AKT1, AKT2, BNIP2, CDC42, CDH15, CDON, CREBBP, EP300, EZH2, IGF1, IGF1R, KAT2B, KHSRP, MAP2K3, MAP2K4, MAP2K6, MAP3K5, MAP3K7, MAPK14, MEF2A, MEF2C, MEF2D, MYOD1, MYOG, PAX7, RIPK1, SMARCD3, SPAG9, TAB2, TCF3, TNF, TNFRSF1A

Pathway: P38 Signaling and Myogenesis
SIGNOR pathway: SIGNOR-P38_MyogenesisView

Starting from pro-myogenic stimuli such as TNFa or cell-to-cell contact and passing through the signalling cascade down to the key transcription factors involved in muscle differentiation, the pathway illustrates the main players involved in the regulation of myogenesis mediated by p38/MAPK14.